Possible Homo sapiens genes, matched automatically to the figure's text: AHR, ARNT, AIP, TF, SRC, AHRR, PAH
Possible Mus musculus genes, matched automatically to the figure's text: Ahr, Arnt, Aip, Src, Ahrr, Pah

Caption: AHR genomic signaling pathway. Before ligand binding, AHR is bound by a chaperone complex (described in the text and the figure), which maintains its localization in the cytoplasm. Cells are exposed to different AHR ligands, such as bioproducts of microbiota, phytochemicals, xenobiotics, or endogenous ligands, mostly derived from L-tryptophan (L-Trp). When a ligand binds, the AHR changes its conformation and c-Src and AHR-interacting proteins (AIP) are released, resulting in the exposure of the nuclear localization signal (NLS) in the AHR’s N-terminus, that allows docking of importin β and mediates nucleocytoplasmic shuttling. Once in the nucleus, the ligand-activated AHR heterodimerizes with its protein partner, the AHR nuclear translocator (ARNT), at the time it dissociates of cytoplasmic chaperone complex. (A) The ligand–AHR–ARNT heterodimeric complex binds specific DNA sequences located in the promoter regions of target genes, named xenobiotic responsive elements (XRE), and recruits additional coactivators and components of the transcriptional machinery (described in the text) that are required to initiate transcription of the target gene. (B) The ligand–AHR–ARNT complex can also interact with non-canonical AHR partners and regulate additional target genes. (A) Canonical genes include enzymes of the cytochrome P450 (CyP) family and AHR repressor (AHRR). CyP enzymes metabolize AHR ligands and the AHRR competes with the AHR for interaction with the ARNT and DNA binding. After transcription, the AHR is exported out of the nucleus and is rapidly degraded by the proteasome. PAH—polycyclic aromatic hydrocarbon; HAH—halogenated aromatic hydrocarbon; ROS—reactive oxygen species; HSP90—90 kDa heat shock protein; EDC—epidermal differentiation complex; TF—transcriptional factor. Figure was created with BioRender.com.
Paper: Role of AHR Ligands in Skin Homeostasis and Cutaneous Inflammation. Nieves Fernández-Gallego, et al. Cells. 2021 Nov;10(11):3176. PMC8622815, F1
Pathway figure: AHR Ligands in Skin Homeostasis and Cutaneous Inflammation
